Organism: Bacillus subtilis subsp. subtilis str. 168
Source: RegPrecise 3
Regulator type: Transcription factor
Regulation mode: repressor
Size: 2 genes in 2 operons
Method: comparative genomics reconstruction; positions are relative to the first gene's start codon

Regulated operons:
Operon iolX
  Sites: AGAAAGCGCTTGCG at -112 (score 4.5); AGAAAACGCTTTCT at -53 (score 5)
  iolX (BSU10850): Scyllo-inositol 2-dehydrogenase like (EC 1.1.1.-)
Operon yrbE
  Site: ATAAAGCGCTTTCG at -38 (score 4.6)
  yrbE (BSU27770): Predicted inositol derivative dehydrogenase

Regulon: IolR1 regulon
Biological process: Inositol utilization
Regulator family: LacI
Regulator locus tag: BSU10840
Regulog: IolR1 - Bacillales
